# CCL19
Organism: Homo sapiens
Protein name: C-C motif chemokine 19

Receptors in cell-cell communication lists:
1. CCR7 (C-C chemokine receptor type 7): listed by Baccin 2019 (via LIANA), CellCall (via LIANA), CellChatDB (via LIANA), CellChatDB v2, CellPhoneDB (via LIANA), CellPhoneDB v5, CellTalkDB, Cellinker (via LIANA), ConnectomeDB2025, Guide to Pharmacology (via LIANA), HPMR (via LIANA), ICELLNET (via LIANA), ICELLNET v2, Kirouac 2010 (via LIANA), LIANA consensus, LRdb, NicheNet v1, NicheNet v2, OmniPath ligrecextra, Pavlicev 2017, Qiao 2014, Ramilowski 2015, connectomeDB2020, iTALK; CCL signalling; secreted signaling; KEGG: hsa04060; Signaling by Chemokines; ligand-receptor; Chemokine: CC; secreted ligand; literature supported; stimulation; cytokine; PMID 24218476, 22633458, 11342595, 9153236, 9507024, 10699158, 10512740, 19497875, 16904643, 15546958
2. ACKR4 (Atypical chemokine receptor 4): listed by CellChatDB (via LIANA), CellChatDB v2, CellPhoneDB (via LIANA), CellPhoneDB v5, CellTalkDB, Cellinker (via LIANA), ConnectomeDB2025, Guide to Pharmacology (via LIANA), ICELLNET (via LIANA), ICELLNET v2, LIANA consensus, LRdb, NicheNet v1, NicheNet v2, OmniPath ligrecextra, Pavlicev 2017, Ramilowski 2015, connectomeDB2020, iTALK; CCL signalling; secreted signaling; KEGG: hsa04060; Signaling by Chemokines; ligand-receptor; Chemokine: CC; secreted ligand; literature supported; stimulation; cytokine; PMID 24218476, 22633458, 23341447, 10706668, 32480426, 16189514
3. CCRL2 (C-C chemokine receptor-like 2): listed by Baccin 2019 (via LIANA), CellPhoneDB (via LIANA), CellPhoneDB v5, CellTalkDB, Cellinker (via LIANA), ConnectomeDB2025, Guide to Pharmacology (via LIANA), ICELLNET (via LIANA), ICELLNET v2, LIANA consensus, LRdb, NicheNet v1, NicheNet v2, OmniPath ligrecextra, Pavlicev 2017, Ramilowski 2015, connectomeDB2020, iTALK; Signaling by Chemokines; ligand-receptor; Chemokine: CC; secreted ligand; literature supported; stimulation; cytokine; PMID 22633458, 20002784
4. CCR10 (C-C chemokine receptor type 10): listed by Baccin 2019 (via LIANA), CellCall (via LIANA), CellTalkDB, Cellinker (via LIANA), ConnectomeDB2025, LIANA consensus, LRdb, NicheNet v1, NicheNet v2, OmniPath ligrecextra, Qiao 2014, Ramilowski 2015, connectomeDB2020, iTALK; secreted ligand; literature supported; predicted; stimulation; cytokine; PMID 10706668
5. CXCR3 (C-X-C chemokine receptor type 3): listed by Baccin 2019 (via LIANA), CellCall (via LIANA), CellPhoneDB (via LIANA), CellTalkDB, Cellinker (via LIANA), Guide to Pharmacology (via LIANA), LIANA consensus, LRdb, NicheNet v1, NicheNet v2, OmniPath ligrecextra, Ramilowski 2015, connectomeDB2020, iTALK; secreted ligand; literature supported; stimulation; cytokine; PMID 9660793
6. ACKR2 (Atypical chemokine receptor 2): listed by CellTalkDB, Cellinker (via LIANA), LIANA consensus, LRdb, NicheNet v1, NicheNet v2, OmniPath ligrecextra, Ramilowski 2015, connectomeDB2020, iTALK; secreted ligand; literature supported; predicted; stimulation; cytokine; PMID 10706668, 16189514
7. ADRA2A (Alpha-2A adrenergic receptor): listed by CellTalkDB, LIANA consensus, LRdb, NicheNet v1, OmniPath ligrecextra; predicted; PMID 32196115
8. GRM7 (Metabotropic glutamate receptor 7): listed by CellTalkDB, LIANA consensus, LRdb, NicheNet v1, OmniPath ligrecextra; predicted; PMID 32196115
9. MTNR1A (Melatonin receptor type 1A): listed by CellTalkDB, LIANA consensus, LRdb, NicheNet v1, OmniPath ligrecextra; predicted; PMID 32196115
10. ACKR3 (Atypical chemokine receptor 3): listed by NicheNet v1; predicted
11. ADORA1 (Adenosine receptor A1): listed by NicheNet v1; predicted
12. ADORA3 (Adenosine receptor A3): listed by NicheNet v1; predicted
13. ADRA2B (Alpha-2B adrenergic receptor): listed by NicheNet v1; predicted
14. ADRA2C (Alpha-2C adrenergic receptor): listed by NicheNet v1; predicted
15. AGTR2 (Type-2 angiotensin II receptor): listed by NicheNet v1; predicted
16. APLNR (Apelin receptor): listed by NicheNet v1; predicted
17. BDKRB1 (B1 bradykinin receptor): listed by NicheNet v1; predicted
18. BDKRB2 (B2 bradykinin receptor): listed by NicheNet v1; predicted
19. C3AR1 (C3a anaphylatoxin chemotactic receptor): listed by NicheNet v1; predicted
20. C5AR1 (C5a anaphylatoxin chemotactic receptor 1): listed by NicheNet v1; predicted
21. CASR (Extracellular calcium-sensing receptor): listed by NicheNet v1; predicted
22. CCBP2: listed by Qiao 2014
23. CCR1 (C-C chemokine receptor type 1): listed by NicheNet v1; predicted
24. CCR2 (C-C chemokine receptor type 2): listed by NicheNet v1; predicted
25. CCR3 (C-C chemokine receptor type 3): listed by NicheNet v1; predicted
26. CCR4 (C-C chemokine receptor type 4): listed by NicheNet v1; predicted
27. CCR5 (C-C chemokine receptor type 5): listed by NicheNet v1; predicted
28. CCR6 (C-C chemokine receptor type 6): listed by NicheNet v1; predicted
29. CCR8 (C-C chemokine receptor type 8): listed by NicheNet v1; predicted
30. CCR9 (C-C chemokine receptor type 9): listed by NicheNet v1; predicted
31. CCRL1: listed by Qiao 2014
32. CHRM2 (Muscarinic acetylcholine receptor M2): listed by NicheNet v1; predicted
33. CHRM4 (Muscarinic acetylcholine receptor M4): listed by NicheNet v1; predicted
34. CNR1 (Cannabinoid receptor 1): listed by NicheNet v1; predicted
35. CNR2 (Cannabinoid receptor 2): listed by NicheNet v1; predicted
36. CXCR1 (C-X-C chemokine receptor type 1): listed by NicheNet v1; predicted
37. CXCR2 (C-X-C chemokine receptor type 2): listed by NicheNet v1; predicted
38. CXCR4 (C-X-C chemokine receptor type 4): listed by NicheNet v1; predicted
39. CXCR5 (C-X-C chemokine receptor type 5): listed by NicheNet v1; predicted
40. CXCR6 (C-X-C chemokine receptor type 6): listed by NicheNet v1; predicted
41. DRD2 (Dopamine receptor D2): listed by NicheNet v1; predicted
42. DRD3 (Dopamine receptor D3): listed by NicheNet v1; predicted
43. DRD4 (Dopamine receptor D4): listed by NicheNet v1; predicted
44. FPR1 (N-formyl peptide receptor 1): listed by NicheNet v1; predicted
45. FPR2 (N-formyl peptide receptor 2): listed by NicheNet v1; predicted
46. GABBR1 (Gamma-aminobutyric acid type B receptor subunit 1): listed by NicheNet v1; predicted
47. GABBR2 (Gamma-aminobutyric acid type B receptor subunit 2): listed by NicheNet v1; predicted
48. GALR1 (Galanin receptor type 1): listed by NicheNet v1; predicted
49. GALR2 (Galanin receptor type 2): listed by NicheNet v1; predicted
50. GALR3 (Galanin receptor type 3): listed by NicheNet v1; predicted
51. GPER1 (G protein-coupled estrogen receptor 1): listed by NicheNet v1; predicted
52. GPR17 (Uracil nucleotide/cysteinyl leukotriene receptor): listed by NicheNet v1; predicted
53. GPR18 (N-arachidonyl glycine receptor): listed by NicheNet v1; predicted
54. GPR55 (G protein-coupled receptor 55): listed by NicheNet v1; predicted
55. GRM2 (Metabotropic glutamate receptor 2): listed by NicheNet v1; predicted
56. GRM3 (Metabotropic glutamate receptor 3): listed by NicheNet v1; predicted
57. GRM4 (Metabotropic glutamate receptor 4): listed by NicheNet v1; predicted
58. GRM6 (Metabotropic glutamate receptor 6): listed by NicheNet v1; predicted
59. GRM8 (Metabotropic glutamate receptor 8): listed by NicheNet v1; predicted
60. HCAR1 (Hydroxycarboxylic acid receptor 1): listed by NicheNet v1; predicted
61. HCAR2 (Hydroxycarboxylic acid receptor 2): listed by NicheNet v1; predicted
62. HCAR3 (Hydroxycarboxylic acid receptor 3): listed by NicheNet v1; predicted
63. HRH3 (Histamine H3 receptor): listed by NicheNet v1; predicted
64. HRH4 (Histamine H4 receptor): listed by NicheNet v1; predicted
65. HTR1A (5-hydroxytryptamine receptor 1A): listed by NicheNet v1; predicted
66. HTR1B (5-hydroxytryptamine receptor 1B): listed by NicheNet v1; predicted
67. HTR1D (5-hydroxytryptamine receptor 1D): listed by NicheNet v1; predicted
68. HTR1F (5-hydroxytryptamine receptor 1F): listed by NicheNet v1; predicted
69. HTR5A (5-hydroxytryptamine receptor 5A): listed by NicheNet v1; predicted
70. LPAR1 (Lysophosphatidic acid receptor 1): listed by NicheNet v1; predicted
71. LPAR2 (Lysophosphatidic acid receptor 2): listed by NicheNet v1; predicted
72. LPAR3 (Lysophosphatidic acid receptor 3): listed by NicheNet v1; predicted
73. LPAR5 (Lysophosphatidic acid receptor 5): listed by NicheNet v1; predicted
74. MCHR1 (Melanin-concentrating hormone receptor 1): listed by NicheNet v1; predicted
75. MTNR1B (Melatonin receptor type 1B): listed by NicheNet v1; predicted
76. NMUR1 (Neuromedin-U receptor 1): listed by NicheNet v1; predicted
77. NMUR2 (Neuromedin-U receptor 2): listed by NicheNet v1; predicted
78. NPBWR1 (Neuropeptides B/W receptor type 1): listed by NicheNet v1; predicted
79. NPY1R (Neuropeptide Y receptor type 1): listed by NicheNet v1; predicted
80. NPY2R (Neuropeptide Y receptor type 2): listed by NicheNet v1; predicted
81. NPY4R (Neuropeptide Y receptor type 4): listed by NicheNet v1; predicted
82. NPY5R (Neuropeptide Y receptor type 5): listed by NicheNet v1; predicted
83. OPRD1 (Delta-type opioid receptor): listed by NicheNet v1; predicted
84. OPRK1 (Kappa-type opioid receptor): listed by NicheNet v1; predicted
85. OPRL1 (Nociceptin receptor): listed by NicheNet v1; predicted
86. OPRM1 (Mu-type opioid receptor): listed by NicheNet v1; predicted
87. OXGR1 (2-oxoglutarate receptor 1): listed by NicheNet v1; predicted
88. P2RY12 (P2Y purinoceptor 12): listed by NicheNet v1; predicted
89. P2RY13 (P2Y purinoceptor 13): listed by NicheNet v1; predicted
90. P2RY14 (P2Y purinoceptor 14): listed by NicheNet v1; predicted
91. P2RY4 (P2Y purinoceptor 4): listed by NicheNet v1; predicted
92. PTGDR2 (Prostaglandin D2 receptor 2): listed by NicheNet v1; predicted
93. PTGER3 (Prostaglandin E2 receptor EP3 subtype): listed by NicheNet v1; predicted
94. RXFP3 (Relaxin-3 receptor 1): listed by NicheNet v1; predicted
95. RXFP4 (Relaxin-3 receptor 2): listed by NicheNet v1; predicted
96. S1PR1 (Sphingosine 1-phosphate receptor 1): listed by NicheNet v1; predicted
97. S1PR2 (Sphingosine 1-phosphate receptor 2): listed by NicheNet v1; predicted
98. S1PR3 (Sphingosine 1-phosphate receptor 3): listed by NicheNet v1; predicted
99. S1PR4 (Sphingosine 1-phosphate receptor 4): listed by NicheNet v1; predicted
100. S1PR5 (Sphingosine 1-phosphate receptor 5): listed by NicheNet v1; predicted
101. SSTR1 (Somatostatin receptor type 1): listed by NicheNet v1; predicted
102. SSTR2 (Somatostatin receptor type 2): listed by NicheNet v1; predicted
103. SSTR3 (Somatostatin receptor type 3): listed by NicheNet v1; predicted
104. SSTR4 (Somatostatin receptor type 4): listed by NicheNet v1; predicted
105. SSTR5 (Somatostatin receptor type 5): listed by NicheNet v1; predicted
106. SUCNR1 (Succinate receptor 1): listed by NicheNet v1; predicted
107. TAS2R1 (Taste receptor type 2 member 1): listed by NicheNet v1; predicted
108. TAS2R10 (Taste receptor type 2 member 10): listed by NicheNet v1; predicted
109. TAS2R13 (Taste receptor type 2 member 13): listed by NicheNet v1; predicted
110. TAS2R14 (Taste receptor type 2 member 14): listed by NicheNet v1; predicted
111. TAS2R16 (Taste receptor type 2 member 16): listed by NicheNet v1; predicted
112. TAS2R3 (Taste receptor type 2 member 3): listed by NicheNet v1; predicted
113. TAS2R31 (Taste receptor type 2 member 31): listed by NicheNet v1; predicted
114. TAS2R38 (Taste receptor type 2 member 38): listed by NicheNet v1; predicted
115. TAS2R39 (Taste receptor type 2 member 39): listed by NicheNet v1; predicted
116. TAS2R4 (Taste receptor type 2 member 4): listed by NicheNet v1; predicted
117. TAS2R40 (Taste receptor type 2 member 40): listed by NicheNet v1; predicted
118. TAS2R41 (Taste receptor type 2 member 41): listed by NicheNet v1; predicted
119. TAS2R46 (Taste receptor type 2 member 46): listed by NicheNet v1; predicted
120. TAS2R60 (Taste receptor type 2 member 60): listed by NicheNet v1; predicted
121. TAS2R7 (Taste receptor type 2 member 7): listed by NicheNet v1; predicted